Reaction: deoxyviolaceinate (MNXM1372603) + NAD(P) (MNXM137) + H2O (WATER) = NAD(P)H (MNXM162231) + O2 (MNXM735438) + protodeoxyviolaceinate (MNXM97268)
Not balanced or not checked.

The same reaction in each source database:
- MetaCyc: protodeoxyviolaceinate + dioxygen + NAD(P)H + H+ => deoxyviolaceinate + NAD(P)+ + H2O

Names: violacein synthase
EC numbers: 1.14.13.224 (violacein synthase)
Source identifiers: MetaCyc RXN-13344
MetaNetX MNXR196717
